A drug group

Class:
  Neuropsychiatric agent
  DG02030  Anesthetics
  DG01675  Local anesthetic
  DG01673  Amide type local anesthetic
  Metabolizing enzyme substrate
  DG01892  CYP1A2 substrate
  DG01633  CYP3A/CYP3A4 substrate
  DG02913  CYP3A4 substrate
  Unclassified
  DG03391  Anilide type local anesthetic

The drug group described above: Ropivacaine
KEGG drug group DG00806

Members:
  D08490  Ropivacaine (INN)
  D04048  Ropivacaine hydrochloride (USP); Ropivacaine hydrochloride hydrate (JAN)  <JP/US>

Comment:
  ATC code: N01BB09
